EC 2.3.1.153: anthocyanin 5-(6'''-hydroxycinnamoyltransferase)

Reaction catalysed:
- an anthocyanidin 3,5-di-O-beta-D-glucoside + (E)-4-coumaroyl-CoA = an anthocyanidin 3-O-beta-D-glucoside 5-O-beta-D-[(6-O-(E)-4-coumaroyl)glucoside] + CoA
Comments:
- Isolated from the plant Gentiana triflora.
- Transfers the hydroxycinnamoyl group only to the C-5 glucoside of anthocyanin.
- Caffeoyl-CoA, but not malonyl-CoA, can substitute as an acyl donor.
Class: Transferases (EC 2.-.-.-) > Acyltransferases (EC 2.3.-.-) > Transferring groups other than amino-acyl groups (EC 2.3.1.-)
Rhea reactions: an anthocyanidin 3,5-di-O-beta-D-glucoside + (E)-4-coumaroyl-CoA = an anthocyanidin 3-O-beta-D-glucoside 5-O-beta-D-[(6-O-(E)-4-coumaroyl)glucoside] + CoA (RHEA:15661)

Swiss-Prot proteins (1 in 1 organisms):
- Gentiana triflora (Clustered gentian): Q9ZWR8
